anthocyanin biosynthesis (pelargonidin 3-O-glucoside)

Organisms with evidence: Glycine max, Arabidopsis thaliana
Source: PlantCyc 17.0

Reaction steps:
1. (2R,3S,4S)-leucopelargonidin + 2-oxoglutarate + dioxygen => H+ + pelargonidin + succinate + CO2 + 2 H2O (EC 1.14.20.4; LEUCPEL-RXN)
   enzyme: anthocyanidin synthase [Arabidopsis thaliana], encoded by AT4G22880; evidence: PMID 9112784. Note: Cloned and characterized in (cloning based on EST YAY780).
2. (4S)-2,3-dehydroleucopelargonidin + H+ => pelargonidin + H2O (RXN-18352; spontaneous)
3. UDP-α-D-glucose + pelargonidin => UDP + pelargonidin-3-O-β-D-glucoside + H+ (EC 2.4.1.115; PELUDP-RXN)
   enzyme: anthocyanidin 3-O-glucosyltransferase [Arabidopsis thaliana], encoded by UGT78D2 (AT5G17050); evidence: PMID 15807784, 17277900. Note: The At5g17050 gene has been found to encode a flavonoid 3-O-glucosyltransferase in Arabidopsis thaliana introducing a glucose group to the 3-position of the flavonoid C-ring. The gene was induced in response to plants overexpressing the PAP1 gene encoding an MYB transcription factor. Homozygote mutants bearing T-DNA insertions of the gene did not produce the protein and were found to contain significantly less anthocyanins than the wild type. The molecular function was confirmed by expressing recombinant proteins in E. coli. The enzyme accepted both anthocyanidins (cyanidin, pelargonidin and delphinidin) and flavonols (kaempferol, quercetin and myricetin) and converted them to the corresponding 3-O-glucosides. The enzyme also accepted flavonoids which have not been found in Arabidopsis (delphinidin, myricetin). The molecular function of At5g17050 as flavonoid/anthocyanin 3-O-glucosyltransferase was confirmed using the anthocyaninless1 (anl1) mutant of Arabidopsis which showed a dramatic loss of glucosylated anthocyanin. The gene At5g17050 was expressed in all tissues investigated such as rosette leaves, stems, flower buds and roots.

Genes (2): AT4G22880, UGT78D2

Identifier: PWY-7267
Pathway class: Anthocyanin Biosynthesis
Linked pathways: pelargonidin-3-O-β-D-glucoside -> pelargonidin conjugates biosynthesis -> salvianin biosynthesis -> anthocyanidin sophoroside metabolism -> pelargonidin diglucoside biosynthesis (acyl-glucose dependent); pelargonidin -> proanthocyanidins biosynthesis from flavanols; (2R,3S,4S)-leucopelargonidin -> proanthocyanidins biosynthesis from flavanols -> leucopelargonidin and leucocyanidin biosynthesis
Expected taxonomic range: Spermatophyta
References: PMID 12828368, 14561507, 16084717, 15282635, 11960739, 11820759, 11130659, 12376640, 11316805, 19673489, 11559107

Summary:
General Background Anthocyanins are water-soluble, secondary plant products that constitute a major subgroup (about 15 to 20%) of flavonoids. Almost all vascular plants possess basic anthocyanins such as pelargonidin-3-O-glucoside (this pathway) and cyanidin-3-O-glucoside (anthocyanin biosynthesis) responsible for the red to magenta coloration of flowers and fruits and delphinidin-3-O-glucoside (anthocyanin biosynthesis (delphinidin 3-O-glucoside)) introducing blue tones to the floral organs of plants [PMID 11130659]. Anthocyanins play important roles as pigments of flowers and fruits in numerous plants across the plant kingdom to attract insects for pollination and act as protectants against UV-B irradiation [PMID 14561507]. They also exhibit anti-oxidant activities and therefore may serve as potential anticancer [PMID 16084717] and anti-arteriosclerosis compounds in human health [PMID 15282635] [PMID 12828368] [PMID 11960739]. Anthocyanines constitute biological active metabolites that also modulate inter-species relationships being intimately connected with the co-existence of plants with, e.g. insects, mammals, and birds [PMID 11820759]. About This Pathway As described for the biosynthesis of cyanidin- (see anthocyanin biosynthesis) and delphinidin-derived anthocyanins (see anthocyanin biosynthesis (delphinidin 3-O-glucoside)) pelargonidin-based pigments are built up in a series of two enzymes, the anthocyanidin synthase (ANS - synonym leucoanthocyanidin dioxygenase - LDOX) converting (2R,3S,4S)-leucopelargonidin to pelargonidin and the UDPG: flavonoid 3-O-glucosyltransferase (3-UGT) producing the first stable anthocyanin of this pathway, i.e. pelargonidin-3-O-β-D-glucoside (for a more comprehensive comment see - anthocyanin biosynthesis). The anthocyanidin synthase has been proposed to be a component of a macromolecular complex located at the endoplasmatic reticulum. In dependence on the enzymes involved in the complex (e.g. flavonoid 3',5'-hydroxylase) and their metabolic order the ANS is involved in the production of pelargonidin-derived pigments as found in strawberry [PMID 12376640] and recombinant petunia ANS expressed with 3-UGT in Escherichia coli [PMID 11316805]. However, specific data addressing this reaction with regard to kinetic parameter and substrate specificity remain to be reported. The flavonoid 3-O-glucosyltransferases involved in this pathway have been found to cover a broader spectrum of anthocyanidins. This is indicated by the occurrence of pelargonidin-3-O-β-D-glucoside in Vitis vinifera [PMID 19673489] and strawberry [PMID 11559107] representing species containing pelargonidin-derived anthocyanins.
